Left side:
- L-serine [L-serine zwitterion]: CHEBI:33384; formula C3H7NO3, charge 0; SMILES [NH3+][C@@H](CO)C(=O)[O-]
- NADP(+) [NADP(3−)]: CHEBI:58349; formula C21H25N7O17P3, charge -3; SMILES NC(=O)c1ccc[n+]([C@@H]2O[C@H](COP(=O)([O-])OP(=O)([O-])OC[C@H]3O[C@@H](n4cnc5c(N)ncnc54)[C@H](OP(=O)([O-])[O-])[C@@H]3O)[C@@H](O)[C@H]2O)c1
Right side:
- 2-aminomalonate semialdehyde [L-3-oxoalanine zwitterion]: CHEBI:77662; formula C3H5NO3, charge 0; SMILES [NH3+][C@@H](C=O)C(=O)[O-]
- NADPH [NADPH(4−)]: CHEBI:57783; formula C21H26N7O17P3, charge -4; SMILES NC(=O)C1=CN([C@@H]2O[C@H](COP(=O)([O-])OP(=O)([O-])OC[C@H]3O[C@@H](n4cnc5c(N)ncnc54)[C@H](OP(=O)([O-])[O-])[C@@H]3O)[C@@H](O)[C@H]2O)C=CC1
- H(+) [hydron]: CHEBI:15378; formula H, charge 1; SMILES [H+]
Reaction SMILES (left to right): [NH3+][C@@H](CO)C(=O)[O-].NC(=O)C1=CC=C[N+]([C@@H]2O[C@H](COP(=O)([O-])OP(=O)([O-])OC[C@H]3O[C@@H](N4C=NC5=C4N=CN=C5N)[C@H](OP(=O)([O-])[O-])[C@@H]3O)[C@@H](O)[C@H]2O)=C1>>[H]C(=O)[C@H]([NH3+])C(=O)[O-].NC(=O)C1=CN([C@@H]2O[C@H](COP(=O)([O-])OP(=O)([O-])OC[C@H]3O[C@@H](N4C=NC5=C4N=CN=C5N)[C@H](OP(=O)([O-])[O-])[C@@H]3O)[C@@H](O)[C@H]2O)C=CC1.[H+]
Status: approved, chemically balanced.

Enzymes curated in Swiss-Prot (8 proteins, 8 organisms):
- Agrobacterium tumefaciens: sdh, Serine 3-dehydrogenase (Q9KWN1; experimental; PMID:9028042)
- Agrobacterium fabrum (strain C58 / ATCC 33970) (Agrobacterium tumefaciens (strain C58)): sdh, Serine 3-dehydrogenase (Q8U8I2; by similarity)
- Escherichia coli (strain K12): ydfG, NADP-dependent 3-hydroxy acid dehydrogenase YdfG (P39831; curator inference; PMID:12535615, PMID:21349860)
- Escherichia coli O157:H7: ydfG, NADP-dependent 3-hydroxy acid dehydrogenase YdfG (Q8X505; by similarity)
- Escherichia coli O6:H1 (strain CFT073 / ATCC 700928 / UPEC): ydfG, NADP-dependent 3-hydroxy acid dehydrogenase YdfG (Q8FHD2; by similarity)
- Salmonella typhi: ydfG, NADP-dependent 3-hydroxy acid dehydrogenase YdfG (P69935; by similarity)
- Salmonella typhimurium (strain LT2 / SGSC1412 / ATCC 700720): ydfG, NADP-dependent 3-hydroxy acid dehydrogenase YdfG (P69936; by similarity)
- Shigella flexneri: ydfG, NADP-dependent 3-hydroxy acid dehydrogenase YdfG (Q83RE8; by similarity)

Literature: PMID:9028042

These participants make up RHEA:21596: L-serine + NADP(+) = 2-aminomalonate semialdehyde + NADPH + H(+)
Gene Ontology function: GO:0031132 serine 3-dehydrogenase activity
Cross-references: EcoCyc RXN0-2201; MetaCyc RXN0-2201; KEGG R06126
Comment: RHEA:21596 part of RHEA:43620
